BRL 37344
Rattus norvegicus, Comparative Toxicogenomics Database, MeSH C057368

BRL 37344 results in increased activity of protein:
- Adrb3 (PMID 17622774)

BRL 37344 results in increased expression of mRNA:
- Lpl (PMID 9032464)

Interactions in context:
- BRL 37344 binds to and results in increased activity of ADRB3 protein (PMID 18651730)
- BRL 37344 promotes the reaction [Isoproterenol results in increased expression of ADRB3 mRNA] (PMID 15009959)
- BRL 37344 promotes the reaction [Isoproterenol results in increased expression of ADRB3 protein] (PMID 15009959)

Effects on cell and tissue processes:
- BRL 37344 results in increased lipid catabolic process, in Adipocytes, White (PMID 10344530)
